Function and regulation of the Rho guanine nucleotide exchange factor Trio
Function and regulation of the Rho guanine nucleotide exchange factor Trio. Susanne Schmidt, et al. Small GTPases. 2014;5:e29769. PMC4114922, F6

Figure 6. Trio in physiological processes initiated by Gαq-protein coupled receptors. In vitro binding of Gαq to Trio releases the PH2-mediated inhibition of DH2, and thereby activates the GEFD2 activity toward RhoA. (A) In C. elegans, EGL-30/Gαq binding to UNC-73 isoforms activates RhoA, leading to egg laying, locomotion and growth of the animal together with the EGL-8/PLCβ pathway. UNC-73 isoforms are therefore major effectors of the Gαq pathway and play a major role in the development and the physiology of the worm. (B) In mammals, Trio mediates the Gαq-elicited mitogenic response through Rac1 and RhoA activation, by acting on p38 and Jun kinase (JNK), which control nuclear AP-1 activity.

Automatic matches of the figure's words to Homo sapiens gene names (unchecked): RHOA, TRIO, RAC1
Automatic matches of the figure's words to Mus musculus gene names (unchecked): Rhoa, Trio, Rac1
